Gallic Acid (part 2 of 2)
Rattus norvegicus, Comparative Toxicogenomics Database, MeSH D005707

- Gallic Acid inhibits the reaction [[8-sulfocholecystokinin octapeptide results in increased activity of CCKAR protein] which results in increased cholecystokinin signaling pathway], in CHO Cells (PMID 24630973)
- Gallic Acid affects the reaction [[[Dietary Fats co-treated with Dust] affects cholesterol metabolic process] which affects the abundance of Cholesterol], in Serum (PMID 34745924)
- Gallic Acid inhibits the reaction [[Dust affects cholesterol metabolic process] which results in increased abundance of Cholesterol], in Serum (PMID 33953864)
- Gallic Acid inhibits the reaction [Streptozocin results in increased collagen biosynthetic process], in Kidney (PMID 29331653)
- Gallic Acid inhibits the reaction [Cadmium results in increased creatine kinase activity], in Serum (PMID 34237468)
- Gallic Acid inhibits the reaction [sodium arsenite results in increased creatine kinase activity], in Serum (PMID 30472295)
- Gallic Acid inhibits the reaction [Paraquat affects creatinine metabolic process], in Blood, Serum (PMID 32734364)
- Gallic Acid inhibits the reaction [Streptozocin affects creatinine metabolic process], in Plasma (PMID 29331653)
- Ellagic Acid promotes the reaction [Gallic Acid results in decreased cytochrome-c oxidase activity], in Kidney, Mitochondria (PMID 36272503)
- Gallic Acid promotes the reaction [Ellagic Acid results in decreased cytochrome-c oxidase activity], in Kidney, Mitochondria (PMID 36272503)
- Gallic Acid results in decreased cytochrome-c oxidase activity, in Kidney, Mitochondria (PMID 36272503)
- Gallic Acid affects the reaction [[[Dietary Fats co-treated with Dust] affects detection of oxidative stress] which affects the abundance of Malondialdehyde], in Liver (PMID 34745924)
- Gallic Acid inhibits the reaction [[Dust results in increased detection of oxidative stress] which results in increased abundance of Malondialdehyde], in Liver (PMID 33953864)
- Gallic Acid inhibits the reaction [[Cadmium results in increased DNA modification] which results in increased abundance of 8-Hydroxy-2'-Deoxyguanosine], in Liver (PMID 37886005)
- Gallic Acid inhibits the reaction [Cadmium affects drinking behavior] (PMID 34237468)
- Gallic Acid inhibits the reaction [cobaltous chloride results in decreased exploration behavior] (PMID 31362009)
- Gallic Acid inhibits the reaction [Cadmium affects feeding behavior] (PMID 34237468)
- Gallic Acid inhibits the reaction [Quinolinic Acid results in increased glutamate metabolic process], in Brain (PMID 29981346)
- Gallic Acid inhibits the reaction [[Quinolinic Acid results in increased glutamate metabolic process] which results in increased abundance of Glutamic Acid], in Brain (PMID 29981346)
- Gallic Acid inhibits the reaction [sodium arsenite results in decreased glutathione biosynthetic process], in Heart (PMID 30472295)
- Gallic Acid inhibits the reaction [sodium arsenite results in decreased glutathione biosynthetic process], in Spleen (PMID 30472295)
- Gallic Acid inhibits the reaction [[Streptozocin co-treated with Dietary Fats] results in decreased glutathione biosynthetic process], in Kidney (PMID 26341651)
- Gallic Acid inhibits the reaction [[1,2-Dimethylhydrazine affects glutathione metabolic process] which results in decreased abundance of Glutathione], in Colon (PMID 31925992)
- Gallic Acid inhibits the reaction [[Cadmium affects glutathione metabolic process] which results in decreased abundance of Glutathione], in Liver (PMID 37886005)
- Gallic Acid inhibits the reaction [[Zearalenone affects glutathione metabolic process] which results in decreased abundance of Glutathione], in Testis (PMID 34723416)
- Gallic Acid inhibits the reaction [[Zearalenone affects glutathione metabolic process] which results in decreased abundance of Glutathione], in Epididymis (PMID 34723416)
- Gallic Acid inhibits the reaction [[Zearalenone affects glutathione metabolic process] which results in decreased abundance of Glutathione], in Hypothalamus (PMID 34723416)
- Gallic Acid inhibits the reaction [1,2-Dimethylhydrazine results in decreased glutathione peroxidase activity], in Colon (PMID 31925992)
- Gallic Acid inhibits the reaction [Cadmium results in decreased glutathione peroxidase activity], in Heart Ventricles (PMID 34237468)
- Gallic Acid inhibits the reaction [Cadmium results in decreased glutathione peroxidase activity], in Liver (PMID 37886005)
- Gallic Acid inhibits the reaction [sodium arsenite results in decreased glutathione peroxidase activity], in Heart (PMID 30472295)
- Gallic Acid inhibits the reaction [sodium arsenite results in decreased glutathione peroxidase activity], in Spleen (PMID 30472295)
- Gallic Acid inhibits the reaction [[Streptozocin co-treated with Dietary Fats] results in decreased glutathione peroxidase activity], in Kidney (PMID 26341651)
- Gallic Acid inhibits the reaction [Zearalenone results in decreased glutathione peroxidase activity], in Testis (PMID 34723416)
- Gallic Acid inhibits the reaction [Zearalenone results in decreased glutathione peroxidase activity], in Epididymis (PMID 34723416)
- Gallic Acid inhibits the reaction [Zearalenone results in decreased glutathione peroxidase activity], in Hypothalamus (PMID 34723416)
- Gallic Acid inhibits the reaction [1,2-Dimethylhydrazine results in decreased glutathione transferase activity], in Colon (PMID 31925992)
- Gallic Acid inhibits the reaction [Cadmium results in decreased glutathione transferase activity], in Heart Ventricles (PMID 34237468)
- Gallic Acid inhibits the reaction [Zearalenone results in decreased glutathione transferase activity], in Testis (PMID 34723416)
- Gallic Acid inhibits the reaction [Zearalenone results in decreased glutathione transferase activity], in Epididymis (PMID 34723416)
- Gallic Acid inhibits the reaction [Zearalenone results in decreased glutathione transferase activity], in Hypothalamus (PMID 34723416)
- Gallic Acid inhibits the reaction [sodium arsenite results in decreased hemoglobin biosynthetic process], in Blood (PMID 30472295)
- Gallic Acid inhibits the reaction [sodium arsenite results in decreased hemopoiesis], in Blood (PMID 30472295)
- Gallic Acid inhibits the reaction [p-Methoxy-N-methylphenethylamine results in increased histamine secretion mediated by immunoglobulin], in Peritoneum, Mast Cells (PMID 10969723)
- Gallic Acid inhibits the reaction [cobaltous chloride results in increased hydrogen peroxide biosynthetic process], in Brain (PMID 31362009)
- Gallic Acid affects the reaction [[Dietary Fats co-treated with Dust] affects inflammatory response], in Liver (PMID 34745924)
- Gallic Acid inhibits the reaction [1,2-Dimethylhydrazine results in increased inflammatory response], in Colon (PMID 31925992)
- Gallic Acid inhibits the reaction [Zearalenone results in decreased lactate dehydrogenase activity], in Testis (PMID 34723416)
- Gallic Acid inhibits the reaction [sodium arsenite affects leukocyte homeostasis], in Blood (PMID 30472295)
- Gallic Acid inhibits the reaction [sodium arsenite results in increased leukocyte migration involved in inflammatory response], in Heart (PMID 30472295)
- Gallic Acid results in increased leukocyte migration involved in inflammatory response, in Heart (PMID 36272503)
- Gallic Acid results in increased leukocyte migration involved in inflammatory response, in Lung (PMID 36272503)
- Gallic Acid inhibits the reaction [[1,2-Dimethylhydrazine affects lipid catabolic process] which results in increased abundance of Malondialdehyde], in Colon (PMID 31925992)
- Gallic Acid inhibits the reaction [[cobaltous chloride results in increased lipid catabolic process] which results in increased abundance of Malondialdehyde], in Brain (PMID 31362009)
- Gallic Acid inhibits the reaction [sodium arsenite results in increased lipid catabolic process], in Heart (PMID 30472295)
- Gallic Acid inhibits the reaction [sodium arsenite results in increased lipid catabolic process], in Spleen (PMID 30472295)
- Gallic Acid inhibits the reaction [[Streptozocin co-treated with Dietary Fats] results in increased lipid catabolic process], in Kidney (PMID 26341651)
- Gallic Acid inhibits the reaction [Streptozocin results in increased lipid catabolic process], in Kidney (PMID 29331653)
- Gallic Acid inhibits the reaction [[Zearalenone affects lipid catabolic process] which results in increased abundance of Malondialdehyde], in Testis (PMID 34723416)
- Gallic Acid inhibits the reaction [[Zearalenone affects lipid catabolic process] which results in increased abundance of Malondialdehyde], in Epididymis (PMID 34723416)
- Gallic Acid inhibits the reaction [[Zearalenone affects lipid catabolic process] which results in increased abundance of Malondialdehyde], in Hypothalamus (PMID 34723416)
- Gallic Acid affects the reaction [[Dietary Fats co-treated with Dust] affects lipid droplet formation], in Liver, Hepatocytes (PMID 34745924)
- Gallic Acid inhibits the reaction [Dust results in increased lipid droplet formation], in Liver (PMID 33953864)
- Gallic Acid inhibits the reaction [[Cadmium affects lipid metabolic process] which results in increased abundance of Cholesterol], in Serum (PMID 34237468)
- Gallic Acid inhibits the reaction [[Cadmium affects lipid metabolic process] which results in increased abundance of Triglycerides], in Serum (PMID 34237468)
- Gallic Acid inhibits the reaction [[Cadmium results in increased lipid oxidation] which results in increased abundance of Malondialdehyde], in Heart Ventricles (PMID 34237468)
- Gallic Acid inhibits the reaction [[Cadmium results in increased lipid oxidation] which results in increased abundance of Malondialdehyde], in Liver (PMID 37886005)
- Gallic Acid inhibits the reaction [[Celecoxib results in increased lipid oxidation] which results in increased abundance of Malondialdehyde], in Myocytes, Cardiac, Cells, Cultured, Mitochondria (PMID 34715756)
- Gallic Acid inhibits the reaction [Thioacetamide results in increased lipid oxidation], in Liver (PMID 32278740)
- Gallic Acid inhibits the reaction [[Thioacetamide results in increased lipid oxidation] which results in increased abundance of Malondialdehyde], in Liver (PMID 32278740)
- Gallic Acid results in increased lipid oxidation, in Testis (PMID 26268881)
- [Gallic Acid results in increased lipid oxidation] which results in increased abundance of Malondialdehyde, in Testis (PMID 26268881)
- Gallic Acid inhibits the reaction [[Bortezomib results in decreased lysosome organization] which results in decreased lysosome], in Schwann Cells, Cell Line, Lysosomes (PMID 40112248)
- Gallic Acid inhibits the reaction [1,2-Dimethylhydrazine results in decreased mucus layer], in Colon (PMID 31925992)
- Gallic Acid inhibits the reaction [Cadmium results in increased necrotic cell death], in Hepatocytes (PMID 37886005)
- Gallic Acid inhibits the reaction [sodium arsenite results in increased necrotic cell death], in Heart (PMID 30472295)
- Gallic Acid results in increased necrotic cell death, in Kidney Glomerulus (PMID 36272503)
- Gallic Acid results in increased necrotic cell death, in Kidney Tubules (PMID 36272503)
- Gallic Acid inhibits the reaction [Paraquat results in increased negative regulation of L-ascorbic acid biosynthetic process], in Kidney (PMID 32734364)
- Gallic Acid inhibits the reaction [Thioacetamide results in increased negative regulation of superoxide dismutase activity], in Liver (PMID 32278740)
- Gallic Acid results in increased negative regulation of superoxide dismutase activity, in Liver (PMID 32278740)
- Gallic Acid inhibits the reaction [cobaltous chloride results in increased nitric oxide biosynthetic process], in Brain (PMID 31362009)
- Gallic Acid inhibits the reaction [sodium arsenite results in increased nitric oxide biosynthetic process], in Heart (PMID 30472295)
- Gallic Acid inhibits the reaction [sodium arsenite results in increased nitric oxide biosynthetic process], in Spleen (PMID 30472295)
- Gallic Acid inhibits the reaction [[Zearalenone affects nitric oxide metabolic process] which results in increased abundance of Nitric Oxide], in Testis (PMID 34723416)
- Gallic Acid inhibits the reaction [[Zearalenone affects nitric oxide metabolic process] which results in increased abundance of Nitric Oxide], in Epididymis (PMID 34723416)
- Gallic Acid inhibits the reaction [[Zearalenone affects nitric oxide metabolic process] which results in increased abundance of Nitric Oxide], in Hypothalamus (PMID 34723416)
- Gallic Acid inhibits the reaction [Paraquat results in increased positive regulation of lipid catabolic process], in Blood, Serum, Kidney (PMID 32734364)
- Gallic Acid inhibits the reaction [Thioacetamide results in increased positive regulation of macrophage activation], in Liver, Kupffer Cells (PMID 32278740)
- Gallic Acid inhibits the reaction [2,2'-azobis(2-amidinopropane) results in increased positive regulation of reactive oxygen species biosynthetic process], in Brain, Subcellular Fractions (PMID 26785345)
- Gallic Acid inhibits the reaction [2,2'-azobis(2-amidinopropane) results in increased positive regulation of reactive oxygen species biosynthetic process], in Liver, Subcellular Fractions (PMID 26785345)
- Gallic Acid results in increased positive regulation of response to oxidative stress, in Testis (PMID 26268881)
- [Gallic Acid results in increased positive regulation of response to oxidative stress] which results in increased abundance of Antioxidants, in Testis (PMID 26268881)
- Gallic Acid inhibits the reaction [2,2'-azobis(2-amidinopropane) results in increased protein oxidation], in Brain, Subcellular Fractions (PMID 26785345)
- Gallic Acid inhibits the reaction [2,2'-azobis(2-amidinopropane) results in increased protein oxidation], in Liver, Subcellular Fractions (PMID 26785345)
- Gallic Acid inhibits the reaction [[Celecoxib affects reactive oxygen species metabolic process] which results in increased abundance of Reactive Oxygen Species], in Heart, Mitochondria (PMID 34668290)
- Gallic Acid inhibits the reaction [[Celecoxib results in increased reactive oxygen species metabolic process] which results in increased abundance of Reactive Oxygen Species], in Myocytes, Cardiac, Cells, Cultured, Mitochondria (PMID 34715756)
- Gallic Acid inhibits the reaction [Bortezomib affects regulation of lysosomal lumen pH], in Schwann Cells, Cell Line, Lysosomes (PMID 40112248)
- Gallic Acid inhibits the reaction [Celecoxib affects regulation of mitochondrial membrane potential], in Myocytes, Cardiac, Cells, Cultured, Mitochondria (PMID 34715756)
- Gallic Acid results in decreased response to radiation, in Testis (PMID 26268881)
- Gallic Acid inhibits the reaction [Zearalenone affects spermatid development], in Epididymis, Spermatids (PMID 34723416)
- Gallic Acid inhibits the reaction [[Zearalenone affects spermatid development] which affects sperm flagellum], in Epididymis, Sperm Tail (PMID 34723416)
- Gallic Acid inhibits the reaction [[Zearalenone affects spermatid development] which affects sperm head], in Epididymis, Sperm Head (PMID 34723416)
- Gallic Acid inhibits the reaction [[Zearalenone affects spermatid development] which affects sperm midpiece], in Epididymis, Sperm Midpiece (PMID 34723416)
- Gallic Acid inhibits the reaction [Zearalenone results in decreased spermatogenesis], in Epididymis, Spermatozoa (PMID 34723416)
- Gallic Acid inhibits the reaction [Zearalenone affects sperm flagellum], in Epididymis, Sperm Tail (PMID 34723416)
- Gallic Acid inhibits the reaction [Zearalenone affects sperm head], in Epididymis, Sperm Head (PMID 34723416)
- Gallic Acid inhibits the reaction [Zearalenone affects sperm midpiece], in Epididymis, Sperm Midpiece (PMID 34723416)
- Gallic Acid inhibits the reaction [Celecoxib results in decreased succinate dehydrogenase activity], in Myocytes, Cardiac, Cells, Cultured, Mitochondria (PMID 34715756)
- [Ellagic Acid co-treated with Gallic Acid] results in decreased succinate dehydrogenase (ubiquinone) activity, in Kidney, Mitochondria (PMID 36272503)
- Gallic Acid results in decreased succinate dehydrogenase (ubiquinone) activity, in Kidney, Mitochondria (PMID 36272503)
- Gallic Acid inhibits the reaction [Cadmium results in decreased superoxide dismutase activity], in Heart Ventricles (PMID 34237468)
- Gallic Acid inhibits the reaction [Cadmium results in decreased superoxide dismutase activity], in Liver (PMID 37886005)
- Gallic Acid inhibits the reaction [sodium arsenite results in decreased superoxide dismutase activity], in Heart (PMID 30472295)
- Gallic Acid inhibits the reaction [sodium arsenite results in decreased superoxide dismutase activity], in Spleen (PMID 30472295)
- Gallic Acid inhibits the reaction [[Streptozocin co-treated with Dietary Fats] results in decreased superoxide dismutase activity], in Kidney (PMID 26341651)
- Gallic Acid inhibits the reaction [Streptozocin results in decreased superoxide dismutase activity], in Kidney (PMID 29331653)
- Gallic Acid inhibits the reaction [Zearalenone results in decreased superoxide dismutase activity], in Testis (PMID 34723416)
- Gallic Acid inhibits the reaction [Zearalenone results in decreased superoxide dismutase activity], in Epididymis (PMID 34723416)
- Gallic Acid inhibits the reaction [Zearalenone results in decreased superoxide dismutase activity], in Hypothalamus (PMID 34723416)
- Gallic Acid inhibits the reaction [[Zearalenone affects testosterone biosynthetic process] which results in decreased abundance of Testosterone], in Serum (PMID 34723416)
- Gallic Acid inhibits the reaction [[[Dietary Fats co-treated with Dust] affects triglyceride metabolic process] which results in increased abundance of Triglycerides], in Serum (PMID 34745924)
- Gallic Acid inhibits the reaction [[Dust affects triglyceride metabolic process] which results in increased abundance of Triglycerides], in Serum (PMID 33953864)
- [Gallic Acid co-treated with Ellagic Acid] results in decreased ubiquinol-cytochrome-c reductase activity, in Kidney, Mitochondria (PMID 36272503)
- Gallic Acid results in decreased ubiquinol-cytochrome-c reductase activity, in Kidney, Mitochondria (PMID 36272503)
